Signaling events mediated by PRL
Signed pathway graph from NCI-PID. Organism: Homo sapiens.
Genes (16): AGT, CCNA2, CDK2, CDKN1A, EGR1, ITGA1, PTP4A1, PTP4A2, PTP4A3, RABGGTA, RAC1, RHOA, RHOC, ROCK1, SRC, TUBA1B

- PTP4A3 activates or gives rise to (+) ERK1-2-active; RAC1; beta1 Integrin; RHOA; RHOC
- PTP4A3 inhibits (-) Ca2+; p130 Cas
- PTP4A2 activates or gives rise to (+) RABGGTA; PRL-2 /Rab GGTase beta; CDKN1A
- Rab GGTase beta/Rab GGTase alpha activates or gives rise to (+) RABGGTA; PRL-2 /Rab GGTase beta
- PRL-3/alpha Tubulin is a complex of TUBA1B, PTP4A3
- AGT activates or gives rise to (+) Ca2+
- ERK1-2 activates or gives rise to (+) ERK1-2-active
- Halofuginone activates or gives rise to (+) EGR1
- EGR1 activates transcription of (+) PTP4A1
- PRL-3/alpha1 Integrin is a complex of ITGA1, PTP4A3
- SRC activates or gives rise to (+) PTP4A1
- PTP4A1 activates or gives rise to (+) RAC1; CCNA2; CDKN1A; RHOC; RHOA
- PTP4A1 promotes (+) mitosis (process)
- PRL-1/ATF-5 is a complex of ATF-5, PTP4A1
- PRL-1/alpha Tubulin is a complex of TUBA1B, PTP4A1
- RHOA activates or gives rise to (+) ROCK1
- RHOC activates or gives rise to (+) ROCK1
- ROCK1 promotes (+) cell motility (process)
- CDKN1A activates or gives rise to (+) CDK2/Cyclin E1
- CDK2/Cyclin E1 promotes (+) G1/S transition of mitotic cell cycle (process)
- CCNA2 promotes (+) G1/S transition of mitotic cell cycle (process)